DTTP biosynthesis in Salmonella typhimurium (strain LT2 / SGSC1412 / ATCC 700720)

Class: Pyrimidine metabolism

Member: Thymidylate synthase, gene thyA (STM3001), UniProt Q8ZMA9, EC 2.1.1.45
  dUMP + (6R)-5,10-methylene-5,6,7,8-tetrahydrofolate = 7,8-dihydrofolate + dTMP [RHEA:12104]
  Location: Cytoplasm
  Function: Catalyzes the reductive methylation of 2'-deoxyuridine-5'-monophosphate (dUMP) to 2'-deoxythymidine-5'-monophosphate (dTMP) while utilizing 5,10-methylenetetrahydrofolate (mTHF) as the methyl donor and reductant in the reaction, yielding dihydrofolate (DHF) as a by-product. This enzymatic reaction provides an intracellular de novo source of dTMP, an essential precursor for DNA biosynthesis.
  Evidence for the pathway: by sequence model
